SCIO-469
organism not stated, Comparative Toxicogenomics Database, MeSH C499748

SCIO-469 results in decreased activity of protein:
- MAPK14 (PMID 16617327)
